Organism: Stenotrophomonas maltophilia (strain K279a)

Member: Ubiquinone/menaquinone biosynthesis C-methyltransferase UbiE, gene ubiE (Smlt4065), UniProt B2FUU6, EC 2.1.1.163, 2.1.1.201
  a 2-demethylmenaquinol + S-adenosyl-L-methionine = a menaquinol + S-adenosyl-L-homocysteine + H(+) [RHEA:42640]
  a 2-methoxy-6-(all-trans-polyprenyl)benzene-1,4-diol + S-adenosyl-L-methionine = a 5-methoxy-2-methyl-3-(all-trans-polyprenyl)benzene-1,4-diol + S-adenosyl-L-homocysteine + H(+) [RHEA:28286]
  Function: Methyltransferase required for the conversion of demethylmenaquinol (DMKH2) to menaquinol (MKH2) and the conversion of 2-polyprenyl-6-methoxy-1,4-benzoquinol (DDMQH2) to 2-polyprenyl-3-methyl-6-methoxy-1,4-benzoquinol (DMQH2).
  Evidence for the pathway: by sequence model

Pathway: ubiquinone biosynthesis (cofactor biosynthesis) in Stenotrophomonas maltophilia (strain K279a).
